Ortholog: large conductance mechanosensitive channel
KEGG ortholog K03282
Symbol: mscL

Functional classification:
  KEGG Orthology (KO) > Brite Hierarchies > Protein families: signaling and cellular processes > Transporters
  Transporters > Other transporters > Pores ion channels

Genes in model organisms:
  Escherichia coli K-12 MG1655: mscL
  Bacillus subtilis subsp. subtilis 168: mscL
  Mycobacterium tuberculosis H37Rv: mscL
  Pseudomonas aeruginosa PAO1: mscL
  Synechocystis sp. PCC 6803: mscL

Cross-references:
  COG: COG1970
  GO: 0008381
  TC: 1.A.22.1

References:
  Haswell ES et al. Mechanosensitive channels: what can they do and how do they do it? Structure 19:1356-69 (2011) PMID:22000509
  Kung C et al. Mechanosensitive channels in microbes. Annu Rev Microbiol 64:313-29 (2010) PMID:20825352
  Levina N et al. Protection of Escherichia coli cells against extreme turgor by activation of MscS and MscL mechanosensitive channels: identification of genes required for MscS activity. EMBO J 18:1730-7 (1999) PMID:10202137
